Conceptual barriers to understanding physical barriers
Conceptual barriers to understanding physical barriers. Amulya Lingaraju, et al. Semin Cell Dev Biol. ;42:13-21. PMC4562871, F1

Paracellular flux across the tight junction epithelium can defined as two distinct pathways, pore and leak. The cytokine IL-13 induces claudin-2 expression that, in turn, enhances water and small solute, e.g. ion, flux across the high capacity, size- and charge-slective pore pathway. Conversely, TNF activates myosin light chain kinase (MLCK) that triggers caveolin-mediated occludin removal from the tight junction. This results in increased macromolecular flux across the low capacitry, relatively nonslective leak pathway.

Automatic matches of the figure's words to Homo sapiens gene names (unchecked): CDH1, IL13, TNF
Automatic matches of the figure's words to Mus musculus gene names (unchecked): Cdh1, Il13, Tnf
